Possible Homo sapiens genes, matched automatically to the figure's text: ZIC4, MOV10, KIF2A, TCF12

Caption: The specific mechanism of glioma progression between circRNAs and PI3K/AKT pathway. Circ0014359 exerts its effects by inhibiting the level of miR-153 and regulating the PI3K/AKT axis. CircDICER1 in combination with MOV10 plays a critical role in glioma angiogenesis via regulation of miR-103a-3p (miR-382-5p)/ZIC4. CircHIPK3 regulates biological functions to improve sensitivity to temozolomide through suppression of the miR-524-5p/KIF2A-mediated PI3K/AKT pathway. circRNAs can also facilitate glioma tumorigenesis and progression by regulating the circPIP5K1A/miR-515-5p/TCF12/PI3K/AKT axis in glioma. Image created with BioRender (https://biorender.com/)
Paper: Crosstalk between circRNAs and the PI3K/AKT signaling pathway in cancer progression. Chen Xue, et al. Signal Transduct Target Ther. 2021;6:400. PMC8611092, F3
Pathway figure: Crosstalk between circRNAs and the PI3K/AKT signaling pathway in cancer progression
